KCNJ10 (Homo sapiens): relations recorded in Comparative Toxicogenomics Database
Gene-to-gene relations here were derived automatically, often by joining two papers through a shared chemical. They need not mean that one gene acts on the other.

KCNJ10 is affected by 17beta-estradiol [PMID 21632981]; 2,3,7,8-tetrachlorodibenzodioxine [PMID 20106945, 21632981, 32109520, 33387578]; Arsenic [PMID 25304211]; CGP 52608 [PMID 28238834]; Delta(9)-tetrahydrocannabinol [PMID 29691375]; Resveratrol [PMID 23557933]; S-(1,2-dichlorovinyl)-L-cysteine [PMID 35811015]; atrazine [PMID 22378314]; benzo[a]pyrene [PMID 20106945, 21632981, 26238291, 27901495]; dicrotophos [PMID 28302478]; disodium selenite [PMID 18175754]; nickel sulfate [PMID 16780908]; perfluorohexanesulfonic acid [PMID 25812627]; perfluorooctanoic acid [PMID 25812627]; quercetin [PMID 21632981]; urethane [PMID 28818685]; valproic acid [PMID 23179753, 25979313, 28001369].
KCNJ10 is in a complex with RORA.